MNXR137892: sn-glycerol 3-phosphate:quinone oxidoreductase

Reaction: hydroquinone + dihydroxyacetone phosphate = sn-glycerol 3-phosphate + 1,4-benzoquinone
Mass and charge balanced.
EC numbers: 1.1.5.3 (glycerol-3-phosphate dehydrogenase)

The same reaction in each source database:
- ModelSEED rxn14229 (sn-glycerol 3-phosphate:quinone oxidoreductase; R00849; R_sn_glycerol_3_phosphate_quinone_oxidoreductase): Glycerol-3-phosphate + Chinone = Glycerone-phosphate + Quinol
- ModelSEED rxn31406 (R_sn_glycerol_3_phosphate_quinone_oxidoreductase; R_R00849_c; sn-glycerol 3-phosphate:quinone oxidoreductase): Glycerone-phosphate + Quinol = Glycerol-3-phosphate + Chinone
